Mad1l1 (MGI:MGI:1341857)
Organism: Mus musculus
Type: Gene Ontology causal activity model

Annotated activities:
- Mad1l1 acts causally upstream of or within negative regulation of T cell proliferation [direct assay: PMID 11313860]
- Mad1l1 acts causally upstream of or within thymus development [direct assay: PMID 11313860]
- Mad1l1 acts causally upstream of or within regulation of mitotic cell cycle phase transition [direct assay: PMID 11313860]
Other statements:
- Mad1l1 (located in cytoplasm) [direct assay: PMID 17504913]
- Mad1l1 (located in kinetochore (part of fibroblast)) [direct assay: PMID 17938250]
- Mad1l1 (located in kinetochore (part of oocyte; existence starts and ends during meiotic prometaphase I)) [direct assay: PMID 21558374]
- Mad1l1 (located in kinetochore) [direct assay: PMID 17504913]
- Mad1l1 (located in spindle pole) [direct assay: PMID 17504913]